# ZNF30
Organism: Homo sapiens
Identifier: P17039
Protein name: Zinc finger protein 30

Regulation collected from pathway and interaction resources:
- FOXP3 (Forkhead box protein P3) regulates transcription of ZNF30 [HTRIdb; PMID 20554955]

Intercellular roles and location: intracellular